Class: enzyme

Ligands:
IPN60090 (inhibitor, inhibition; pIC50 7.5; human; PMID 33118821)
telaglenastat (inhibitor, inhibition; pIC50 8.3; human)

Target: glutaminase
Family: Glutaminases
Genes: human GLS; mouse Gls; rat Gls